Reaction: Oxidized o-dianisidine + tert-butanol + H2O = 3,3'-Dimethoxybenzidine + tert-butyl hydroperoxide
Not balanced or not checked.

The same reaction in each source database:
- SABIO-RK: t-Butylhydroperoxide + o-Dianisidine = H2O + t-Butanol + Oxidized o-dianisidine

Names: catalase peroxidase
EC numbers: 1.11.1.21 (catalase peroxidase)
Source identifiers: SABIO-RK 15154
MetaNetX MNXR172927
